Equation: norcoclaurine + S-adenosyl-L-methionine = coclaurine + S-adenosyl-L-homocysteine + H(+)
Participants:
- norcoclaurine [(RS)-norcoclaurinium]: CHEBI:58482; formula C16H18NO3, charge 1; SMILES Oc1ccc(CC2[NH2+]CCc3cc(O)c(O)cc32)cc1
- S-adenosyl-L-methionine [S-adenosyl-L-methionine zwitterion]: CHEBI:59789; formula C15H23N6O5S, charge 1; SMILES C[S+](CC[C@H]([NH3+])C(=O)[O-])C[C@H]1O[C@@H](n2cnc3c(N)ncnc32)[C@H](O)[C@@H]1O
- coclaurine [(RS)-coclaurinium]: CHEBI:58481; formula C17H20NO3, charge 1; SMILES COc1cc2c(cc1O)C(Cc1ccc(O)cc1)[NH2+]CC2
- S-adenosyl-L-homocysteine [S-adenosyl-L-homocysteine zwitterion]: CHEBI:57856; formula C14H20N6O5S, charge 0; SMILES Nc1ncnc2c1ncn2[C@@H]1O[C@H](CSCC[C@H]([NH3+])C(=O)[O-])[C@@H](O)[C@H]1O
- H(+) [hydron]: CHEBI:15378; formula H, charge 1; SMILES [H+]
Reaction SMILES (left to right): OC1=CC=C(CC2[NH2+]CCC3=C2C=C(O)C(O)=C3)C=C1.C[S+](CC[C@H]([NH3+])C(=O)[O-])C[C@H]1O[C@@H](N2C=NC3=C2N=CN=C3N)[C@H](O)[C@@H]1O>>COC1=CC2=C(C=C1O)C(CC1=CC=C(O)C=C1)[NH2+]CC2.NC1=NC=NC2=C1N=CN2[C@@H]1O[C@H](CSCC[C@H]([NH3+])C(=O)[O-])[C@@H](O)[C@H]1O.[H+]
Status: approved, chemically balanced.
General form of 1 reaction(s):
- (S)-norcoclaurine + S-adenosyl-L-methionine = (S)-coclaurine + S-adenosyl-L-homocysteine + H(+) (RHEA:31907)

Enzymes curated in Swiss-Prot (5 proteins, 4 organisms):
- Carapichea ipecacuanha (Ipecac) (Callicocca ipecacuanha): OMT1 (D3KY98; physiological direction left-to-right; experimental; PMID:20061395); OMT2 (D3KY99; physiological direction left-to-right; experimental; PMID:20061395)
- Coptis japonica (Japanese goldthread): (Q9LEL6; experimental; PMID:7925429)
- Papaver somniferum (Opium poppy): 6OMT (Q6WUC1; physiological direction left-to-right; experimental; PMID:14675446)
- Thalictrum flavum subsp. glaucum (Yellow meadow rue): (Q5C9L7; experimental; PMID:27232113)

Literature: PMID:7925429, PMID:17405035

Enzyme classification: EC 2.1.1.128, (RS)-norcoclaurine 6-O-methyltransferase
Gene Ontology function: GO:0030786 (RS)-norcoclaurine 6-O-methyltransferase activity
Cross-references: KEGG R05162
Comment: Published in: Stadler, R., Zenk, M.H. A revision of the generally accepted pathway for the biosynthesis of the benzyltetrahydroisoquinoline reticuline. Liebigs Ann. Chem. (1990) 555–562.
Rhea entry RHEA:19941.
